Caption: FGFRs signaling pathway could be elicited by FGFs with the existence of heparin. The conformation of dimerized FGFRs could phosphorylate intracellular domain of FGFRs (a), which could further interact with MAPK (b), PI3K/Akt (d), PLCγ (c) signaling pathways , .
Paper: Signaling Mechanisms Underlying Genetic Pathophysiology of Craniosynostosis. Xiaowei Wu, et al. Int J Biol Sci. 2019;15(2):298-311. PMC6367540, F2
Pathway figure: FGFRs signaling pathway could be elicited by FGFs with the existence of heparin
